rosamicin, salinipyrone A, pacificanone A biosynthetic gene cluster from Salinispora pacifica (MIBiG BGC0001830)

Organism: Salinispora pacifica (NCBI taxon 351187)
Biosynthetic class: PKS
Locus: KP997155.1
Annotation: completeness unknown, quality questionable.

Compounds
- rosamicin: C31H51NO9, 581.3564 Da; SMILES CCC1OC(=O)CC(O)C(C)C(O[C@@H]2O[C@H](C)C[C@@H]([C@H]2O)N(C)C)C(CC=O)CC(C)C(=O)\C=C\C2(C)OC2C1C; database ids npatlas:NPA04259
- salinipyrone A: C17H24O4, 292.1675 Da; SMILES CC[C@@H](O)[C@@H](C)\C=C(/C)\C=C\C1=C(C)C(O)=C(C)C(=O)O1; database ids npatlas:NPA013843
- pacificanone A: C20H34O3, 322.2508 Da; SMILES CC[C@H](O)[C@H](C)\C=C(/C)\C=C\[C@]1(O)[C@@H](C)C[C@@H](CC)C(=O)[C@@H]1C; database ids npatlas:NPA010536

Genes, in cluster order
- spr1 (AKG06369.1; 287 aa, - strand): alpha/beta hydrolase. predicted role: biosynthetic, additional; domains PF00561, Abhydrolase_6
- spr2 (AKG06370.1; 248 aa, - strand): thioesterase. predicted role: biosynthetic, additional; domain order Thioesterase
- spr3 (AKG06371.1; 550 aa, + strand): ABC transporter. predicted role: transport
- spr4 (AKG06372.1; 372 aa, - strand): aminotransferase DesV. predicted role: biosynthetic, additional; domain order Aminotran_1_2
- spr5 (AKG06373.1; 405 aa, - strand): cytochrome P-450. predicted role: biosynthetic, additional; domains p450
- spr6 (AKG06374.1; 403 aa, + strand): cytochrome P-450. predicted role: biosynthetic, additional; domains p450
- spr7 (AKG06375.1; 4428 aa, + strand): polyketide synthase type 1. predicted role: biosynthetic; domain order PKS_KS(Hybrid-KS) - PKS_AT - PKS_PP - PKS_KS(Modular-KS) - PKS_AT - PKS_DHt - PKS_KR - ACP - PKS_KS(Modular-KS) - PKS_AT - PKS_DH - PKS_KR - PKS_PP
- spr8 (AKG06376.1; 1889 aa, + strand): polyketide synthase type 1. predicted role: biosynthetic; domain order PKS_Docking_Nterm - PKS_KS(Modular-KS) - PKS_AT - PKS_DH - PKS_KR - PKS_PP - PKS_Docking_Cterm
- spr9 (AKG06377.1; 3719 aa, + strand): polyketide synthase type 1. predicted role: biosynthetic; domain order PKS_Docking_Nterm - PKS_KS(Modular-KS) - PKS_AT - PKS_KR - PKS_PP - PKS_KS(Modular-KS) - PKS_AT - PKS_DH - PKS_ER - PKS_KR - ACP - PKS_Docking_Cterm
- spr10 (AKG06378.1; 1574 aa, + strand): polyketide synthase type 1. predicted role: biosynthetic; domain order PKS_Docking_Nterm - PKS_KS(Modular-KS) - PKS_AT - PKS_KR - PKS_PP - PKS_Docking_Cterm
- spr11 (AKG06379.1; 1796 aa, + strand): polyketide synthase type 1. predicted role: biosynthetic; domain order PKS_KS(Modular-KS) - PKS_AT - PKS_DHt - PKS_KR - ACP - Thioesterase
- spr12 (AKG06380.1; 423 aa, + strand): cytochrome P-450. predicted role: biosynthetic, additional
- spr13 (AKG06381.1; 440 aa, + strand): glycosyltransferase. predicted role: biosynthetic, additional; domains MGT
- spr14 (AKG06382.1; 238 aa, + strand): methyltransferase. predicted role: biosynthetic, additional
- spr15 (AKG06383.1; 67 aa, + strand): hypothetical protein
- spr16 (AKG06384.1; 671 aa, + strand): transcriptional regulator
- spr17 (AKG06385.1; 404 aa, - strand): transposase
- spr18 (AKG06386.1; 482 aa, + strand): GTP binding protein. predicted role: other
- spr19 (AKG06387.1; 381 aa, + strand): aminotransferase DesII. predicted role: biosynthetic, additional; domain order Aminotran_1_2
- spr20 (AKG06388.1; 480 aa, + strand): Fe-S oxidoreductase DesI
- spr21 (AKG06389.1; 277 aa, + strand): dimethyladenosine transferase. predicted role: resistance
- spr22 (AKG06390.1; 329 aa, - strand): dehydratase DesIV. predicted role: biosynthetic, additional; domain order NAD_binding_4
- spr23 (AKG06391.1; 294 aa, - strand): pyrophosphorylase DesIII. predicted role: biosynthetic, additional; domains NTP_transf_3

References: PMID 25930739